# ArsR regulon

Organism: Staphylococcus haemolyticus JCSC1435
Source: RegPrecise 3
Regulator type: Transcription factor
Regulation mode: repressor
Size: 12 genes in 3 operons
Method: comparative genomics reconstruction; positions are relative to the first gene's start codon

Regulated operons:
Operon arsR-arsB-arsC
  Site: TATATAGATGATAATCTATAAT at -42 (score 6.8)
  arsR (SH0103): arsenical resistance operon repressor
  arsB (SH0102): arsenical pump membrane protein
  arsC (SH0101): arsenate reductase
Operon arsD-arsA-arsR-arsB-arsC
  Sites: AATATAAATCAATATCTATATT at -213 (score 5.3); AACATAGACACCAATCTATATA at -65 (score 5.1); TATATAGATGTTAATCTATAAT at -49 (score 6.7)
  arsD (SH0112): arsenical resistance operon trans-acting ArsD
  arsA (SH0111): arsenite-transporting ATPase
  arsR (SH0110): arsenical resistance operon repressor
  arsB (SH0109): arsenic efflux pump protein
  arsC (SH0108): arsenate reductase
Operon SH0113-arsR3-SE0140-SE0141
  Sites: ATTATAGATTAACATCTATATA at -254 (score 6.7); TATATAGATTGGTGTCTATGTT at -238 (score 5.1); AATATAGATATTGATTTATATT at -90 (score 5.3)
  SH0113: hypothetical protein
  arsR3 (SH0114): hypothetical protein
  SE0140 (SH0115): putative permease
  SE0141 (SH0116): hypothetical protein

Biological process: Arsenic resistance
Effector: Arsenate; Arsenite
Regulator family: ArsR
Regulator locus tag: SH0103, SH0110, SH0114
Regulog: ArsR - Staphylococcaceae
